Reaction catalysed:
- 4-nitrophenol + NADPH + O2 + H(+) = 1,4-benzoquinone + nitrite + NADP(+) + H2O
Rhea reactions: 4-nitrophenol + NADPH + O2 + H(+) = 1,4-benzoquinone + nitrite + NADP(+) + H2O (RHEA:34327)
Cofactors recorded on its proteins: FAD (1)
Pathways recorded on its proteins:
- Xenobiotic degradation; 4-nitrophenol degradation (1)

Swiss-Prot proteins (1 in 1 organisms):
- Pseudomonas sp. (strain WBC-3): pnpA (C1I201)

This is EC 1.14.13.167, 4-nitrophenol 4-monooxygenase.
Class: Oxidoreductases (EC 1.-.-.-) > Acting on paired donors, with incorporation or reduction of molecular oxygen. The oxygen incorporated need not be derived from O2 (EC 1.14.-.-) > With NADH or NADPH as one donor, and incorporation of one atom of oxygen (EC 1.14.13.-)
Comments:
- The enzyme catalyzes the first step in a degradation pathway for 4-nitrophenol, the oxidation of 4-nitrophenol at position 4 with the concomitant removal of the nitro group as nitrite.
- The enzyme from the bacterium Pseudomonas sp. WBC-3 also catalyzes EC 1.14.13.166.
